Organism: Shigella boydii serotype 4 (strain Sb227)

Sub-pathway: 2-hydroxy-3-oxobutyl phosphate from D-ribulose 5-phosphate
Step 1 of 1: 3,4-dihydroxy-2-butanone 4-phosphate synthase, gene ribB (SBO_2899), UniProt Q31WZ1, EC 4.1.99.12
  D-ribulose 5-phosphate = (2S)-2-hydroxy-3-oxobutyl phosphate + formate + H(+) [RHEA:18457]
  Cofactors: Mg(2+), Mn(2+)
  Function: Catalyzes the conversion of D-ribulose 5-phosphate to formate and 3,4-dihydroxy-2-butanone 4-phosphate.
  Evidence for the pathway: by sequence model

Sub-pathway: 5-amino-6-(D-ribitylamino)uracil from GTP
Step 1 of 4: GTP cyclohydrolase-2, gene ribA (SBO_1787), UniProt Q31ZX1, EC 3.5.4.25
  GTP + 4 H2O = 2,5-diamino-6-hydroxy-4-(5-phosphoribosylamino)-pyrimidine + formate + 2 phosphate + 3 H(+) [RHEA:23704]
  Cofactors: Zn(2+)
  Evidence for the pathway: by sequence model

Sub-pathway: riboflavin from 2-hydroxy-3-oxobutyl phosphate and 5-amino-6-(D-ribitylamino)uracil
Step 1 of 2: 6,7-dimethyl-8-ribityllumazine synthase, gene ribH (SBO_0309), UniProt Q325I6, EC 2.5.1.78
  (2S)-2-hydroxy-3-oxobutyl phosphate + 5-amino-6-(D-ribitylamino)uracil = 6,7-dimethyl-8-(1-D-ribityl)lumazine + phosphate + 2 H2O + H(+) [RHEA:26152]
  Evidence for the pathway: by sequence model

Pathway: riboflavin biosynthesis (cofactor biosynthesis) in Shigella boydii serotype 4 (strain Sb227).
